Curated chemical-gene interactions, Comparative Toxicogenomics Database
Organism: Mus musculus

Interactions in context:
- the compound results in increased expression of and results in increased secretion of GIP protein (PMID 28666375)

Effects on cell and tissue processes:
- the compound results in decreased adult feeding behavior (PMID 28666375)
- the compound results in increased negative regulation of appetite (PMID 28666375)

Compound: HT-2 toxin (MeSH C012351)
